# PPP3CC (protein phosphatase 3 catalytic subunit gamma)

Organism: Homo sapiens
Source: DEPOD

Protein substrates and sites (28):
- BAD (BCL2 associated agonist of cell death): Ser-75, Ser-99 in Q92934; Thr-117 in Q61337 RSRHSsYPAGT, RGRSRsAPPNL, SYPAGtEEDEG (in vitro and in vivo); PMID 10195903, 22820750
- CANX (calnexin): (in vivo); PMID 20700529
- CRYAA (crystallin alpha A): (in vitro); PMID 2548498
- CSNK1E (casein kinase 1 epsilon): (in vitro); PMID 9430669
- DNM1 (dynamin 1): Ser-778 RSPTSsPTPQR (in vitro); PMID 8052858, 20496096
- DNM1L (dynamin 1L): Ser-637 VARKLsAREQR (in vivo); PMID 18838687, 17721437
- DNM2 (dynamin 2): Ser-764 NTSSHsPTPQR (in vitro and in vivo); PMID 20496096
- ELK1 (ETS transcription factor ELK1): Ser-383 FWSTLsPIAPR (in vitro); PMID 10329725
- FLNA (filamin A): Ser-2152 RRRAPsVANVG (in vitro and in vivo); PMID 16442073
- GAD1 (glutamate decarboxylase 1): Thr-91 ARFRRtETDFS (in vitro); PMID 7896780, 15147202
- GAD2 (glutamate decarboxylase 2): (in vitro); PMID 15147202
- GSK3B (glycogen synthase kinase 3 beta): Ser-9 RPRTTsFAESC (in vitro); PMID 19659461
- HSPB1 (heat shock protein family B (small) member 1): (in vitro); PMID 7510704
- JUN (Jun proto-oncogene, AP-1 transcription factor subunit): Ser-243 ETPPLsPIDME (in vitro); PMID 17215518
- KSR2 (kinase suppressor of ras 2): Ser-198, Thr-291, Ser-314 THLSQsPRVQT, LKPPGtPPPSS, LHRSKsHEFQL (in vivo); PMID 19560418
- LASP1 (LIM and SH3 protein 1): Ser-146 PERRDsQDGSS (in vitro and in vivo); PMID 22665060
- MAPT (microtubule associated protein tau): Ser-199, Ser-202, Thr-205, Thr-212, Ser-214, Ser-235, Ser-262, Ser-396, Ser-404, Ser-409 in Isoform Tau-F (Tau-4) RSGYSsPGSPG, YSSPGsPGTPG, PGSPGtPGSRS, GSRSRtPSLPT, RSRTPsLPTPP, RTPPKsPSSAK, KSKIGsTENLK, EIVYKsPVVSG, VSGDTsPRHLS, SPRHLsNVSST (in vitro); PMID 16262633, 15959850, 9660947
- NEFH (neurofilament heavy chain): (in vitro); PMID 20031277
- NFATC2 (nuclear factor of activated T cells 2): five serines of Ser-168, Ser-171, Ser-172, Ser-174, Ser-175, Ser-177, and Ser-180; Ser-213, Ser-217, Ser-221, Ser-268, Ser-274, Ser-276, Ser-280, Ser-326 in isoform C (in vitro and in vivo); PMID 9660947, 11030334
- NFKBIA (NFKB inhibitor alpha): Ser-32 DDRHDsGLDSM (in vitro); PMID 10973957
- PPP1R1A (protein phosphatase 1 regulatory inhibitor subunit 1A): Ser-67 STLSMsPRQRK (in vitro and in vivo); PMID 11278334
- PPP1R1B (protein phosphatase 1 regulatory inhibitor subunit 1B): Thr-34 RRRRPtPAMLF (in vitro); PMID 12065642, 10217279
- PRKAR2A (protein kinase cAMP-dependent type II regulatory subunit alpha): (in vitro); PMID 9660947
- RCAN1 (regulator of calcineurin 1): Ser-108 KQFLIsPPASP (in vitro); PMID 12063245
- SLC10A1 (solute carrier family 10 member 1): (in vitro); PMID 12065290
- SSH1 (slingshot protein phosphatase 1): (in vitro); PMID 15671020
- TFEB (transcription factor EB): Ser-142, Ser211 NSAPNsPMAML; GVTSSsCPADL (in vitro and in vivo); PMID 25720963
- VASP (vasodilator stimulated phosphoprotein): (in vitro); PMID 7656973
